A biochemical reaction

## Equation
2,4,6-Trichlorophenol + FADH2 + Oxygen <=> 2,6-Dichloro-p-benzoquinone + FAD + H2O + Cl-

## Compounds
- H2O (C00001, H2O)
- Oxygen (C00007, O2)
- FAD (C00016, C27H33N9O15P2)
- Cl- (C00698, Cl)
- FADH2 (C01352, C27H35N9O15P2)
- 2,4,6-Trichlorophenol (C07098, C6H3Cl3O)
- 2,6-Dichloro-p-benzoquinone (C21103, C6H2Cl2O2)

## Substrate-product pairs
- FAD / FADH2 (RC00126)
- 2,4,6-Trichlorophenol / 2,6-Dichloro-p-benzoquinone (RC03352)

## Pathways
- Chlorocyclohexane and chlorobenzene degradation (map00361)
- Microbial metabolism in diverse environments (map01120)

This reaction is 2,4,6-trichlorophenol,FADH2:oxygen oxidoreductase (dechlorinating).
KEGG reaction R05449

## Enzymes
- 2,4,6-trichlorophenol monooxygenase (EC 1.14.14.173)
- (EC 1.14.14.-)

## Orthologs
- flavin reductase (tftC, tcpX, K15245)
- chlorophenol-4-monooxygenase (tftD, K15246)
- 3,5,6-trichloropyridin-2-ol/2,4,6-trichlorophenol monooxygenase (tcpA, K24293)

## Comment
- the first step of two-step reaction (see R13143, R05449+R13142)

## Cross-references
- RHEA: 63415

## References
- Webb BN et al. Characterization of chlorophenol 4-monooxygenase (TftD) and NADH:FAD oxidoreductase (TftC) of Burkholderia cepacia AC1100. J Biol Chem 285:2014-27 (2010) PMID:19915006
